# PER1 (period circadian regulator 1)

Organism: Homo sapiens
Source: CollecTRI2
Regulator class: candidate transcription cofactor
Content: signed links from curated resources and from text mining of abstracts (ExTRI2); counts in brackets are statements of an increase or a decrease

Activated targets (6):
- BCL2 (BCL2 apoptosis regulator): TRRUST; PMID 19675098
- CLOCK (clock circadian regulator): ExTRI2; PMID 19437502, 12544823, 30894276
- PER2 (period circadian regulator 2): ExTRI2; PMID 10366653, 11389837, 15888647
- SCNN1A (sodium channel epithelial 1 subunit alpha): ExTRI2 (2 up, 0 down); PMID 20868778, 19587447, 22832921
- SREBF1 (sterol regulatory element binding transcription factor 1): ExTRI2; PMID 33548387
- TIMELESS (timeless circadian regulator): ExTRI2; PMID 10366653

Repressed targets (6):
- AVP (arginine vasopressin): ExTRI2; PMID 18355404
- BAX (BCL2 associated X, apoptosis regulator): TRRUST; PMID 19675098
- GCK (glucokinase): ExTRI2; PMID 37093431
- SLC5A1 (solute carrier family 5 member 1): TRRUST, SIGNOR (0 up, 4 down); PMID 22526585
- TSHB (thyroid stimulating hormone subunit beta): ExTRI2; PMID 19589858
- TSHR (thyroid stimulating hormone receptor): ExTRI2; PMID 19589858

Targets with no sign in the literature, given a positive sign by the database's default rules (5):
- CERS2 (ceramide synthase 2): ExTRI2; PMID 21773940
- CYP1A1 (cytochrome P450 family 1 subfamily A member 1): ExTRI2; PMID 20371273
- IL6 (interleukin 6): ExTRI2; PMID 24447840
- CCL2 (C-C motif chemokine ligand 2): ExTRI2; PMID 24447840
- GNRH1 (gonadotropin releasing hormone 1): ExTRI2; PMID 12657897
